H2BC15
Organism: Homo sapiens
Identifier: Q99877
Protein name: Histone H2B type 1-N

Regulation collected from pathway and interaction resources:
KAT8+MSL1+MSL2+MSL3 complex inhibits H2BC15 [SIGNOR; PMID 21726816]
SLBP (Histone RNA hairpin-binding protein) activates H2BC15 [SIGNOR; PMID 19155325]
STK4 (Serine/threonine-protein kinase 4) acts on H2BC15 [dbPTM; PMID 12757711]
Signalling regulators without a cited paper, each acts on H2BC15: AURKB [PhosphoSite]
FOXP3 (Forkhead box protein P3) regulates transcription of H2BC15 [HTRIdb; PMID 20554955]
Phosphorylation at Ser15 by STK4 [dbPTM; PMID 12757711]
Monoubiquitination at Lys35 by MSL3 [SIGNOR; PMID 21726816]; MSL1 [SIGNOR; PMID 21726816]; MSL2 [SIGNOR; PMID 21726816]; KAT8 [SIGNOR; PMID 21726816]
Phosphorylation at Ser79 by AURKB [PhosphoSite]
Phosphorylation at Tyr84 by AURKB [PhosphoSite]
Binding partners, no direction known: BCCIP [HPRD, SPIKE; PMID 16189514]

Intercellular roles and location: ecm, intracellular